Pathway: pentose phosphate pathway
Organism: Paracoccus denitrificans (strain Pd 1222)

Class: Carbohydrate degradation

Sub-pathway: D-glyceraldehyde 3-phosphate and beta-D-fructose 6-phosphate from D-ribose 5-phosphate and D-xylulose 5-phosphate (non-oxidative stage)
Step 2 of 3: Transaldolase, gene tal (Pden_2499), UniProt A1B4Z2, EC 2.2.1.2
  D-sedoheptulose 7-phosphate + D-glyceraldehyde 3-phosphate = D-erythrose 4-phosphate + beta-D-fructose 6-phosphate [RHEA:17053]
  Location: Cytoplasm
  Function: Transaldolase involved in the non-oxidative phase in the pentose phosphate pathway. Catalyzes the reversible conversion of sedoheptulose-7-phosphate and D-glyceraldehyde 3-phosphate into erythrose-4-phosphate and beta-D-fructose 6-phosphate. Transaldolase is important for the balance of metabolites in the pentose-phosphate pathway.
  Evidence for the pathway: by sequence model
